Causal activity model. Organism: Xenopus laevis.

1. activity of XB-GENE-17339040 [PMID 19027850]
   is causally upstream of or within neural crest cell migration [PMID 19027850]
2. activity of XB-GENE-17339040 [PMID 19027850]
   is causally upstream of or within muscle cell differentiation [PMID 19027850]

Gene products: XB-GENE-17339040

Model: XB-ART-38602:Xenopus ADAM19 is involved in neural, neural crest and muscle development.